Organism: Christiangramia forsetii (strain DSM 17595 / CGMCC 1.15422 / KT0803) (Gramella forsetii)

Sub-pathway: N(2)-acetyl-L-ornithine from L-glutamate
Step 3 of 4: N-acetyl-gamma-glutamyl-phosphate reductase, gene argC (GFO_2106), UniProt A0M376, EC 1.2.1.38
  N-acetyl-L-glutamate 5-semialdehyde + phosphate + NADP(+) = N-acetyl-L-glutamyl 5-phosphate + NADPH + H(+) [RHEA:21588]
  Location: Cytoplasm
  Function: Catalyzes the NADPH-dependent reduction of N-acetyl-5-glutamyl phosphate to yield N-acetyl-L-glutamate 5-semialdehyde.
  Evidence for the pathway: by sequence model

Pathway: L-arginine biosynthesis (amino-acid biosynthesis) in Christiangramia forsetii (strain DSM 17595 / CGMCC 1.15422 / KT0803) (Gramella forsetii).
